RPL14B (SGD:S000000993)
Organism: Saccharomyces cerevisiae S288C
Type: Gene Ontology causal activity model

Annotated activities:
- RPL14B has RNA binding [direct assay: PMID 6337137]
- RPL14B acts in cytoplasmic translation [curator inference: PMID 11983894]
- RPL14B has structural constituent of ribosome [curator inference: PMID 11983894]
Other statements:
- RPL14B (part of cytosolic large ribosomal subunit) [direct assay: PMID 11983894]